Text mining of the figure suggests these Homo sapiens genes: CD1D, CSF2RA, IFNGR2, IFNGR1, IFNAR1, IFNAR2, IFNLR1, IL10RB, CD58, CD163, JAK1, JAK2, TYK2, IRF9, STAT2, STAT1, STAT3, LAMP1, LAMP2, ULK1, CGAS, NPC1, VPS39, PPP3CA, KPNA2, KPNA3, KPNA4, TRIM21, IRF3, IRF7, EP300, NLRP3

Caption: Schematic overview of cellular pathways modulated by ASFV. The pathways have been reproduced and simplified from KEGG pathway maps [160] for endocytosis (hsa04144), cytosolic DNA-sensing (cGAS-STING) pathway (hsa04623), JAK-STAT signaling pathway (hsa04630), and NF-ĸB (hsa04064) and NFAT (hsa04660) signaling pathways. Viral proteins are marked in red font, and host proteins are in blue boxes. The effects caused by the interactions between proteins are represented by the edges and explained in the legend. Created with BioRender.com. * CD163 and SIGLEC1 are considered to act together as potential receptors for ASFV entry
Paper: Functional Landscape of African Swine Fever Virus–Host and Virus–Virus Protein Interactions. Katarzyna Magdalena Dolata, et al. Viruses. 2023 Aug;15(8). PMC10459248, F2
Pathway figure: Cellular pathways modulated by ASFV
